il1b (ZFIN:ZDB-GENE-040702-2)
Organism: Danio rerio
Type: Gene Ontology causal activity model

Annotated activities:
- il1b acts causally upstream of or within neutrophil chemotaxis [mutant phenotype: PMID 24835391]
- il1b acts causally upstream of or within neutrophil activation [mutant phenotype: PMID 24973754]
- il1b acts causally upstream of or within regulation of non-canonical NF-kappaB signal transduction [genetic interaction: PMID 21804011]
- il1b acts causally upstream of or within defense response to bacterium [direct assay: PMID 19047404]
- il1b acts causally upstream of or within response to lipopolysaccharide [direct assay: PMID 19201835]
- il1b acts causally upstream of or within response to bacterium [direct assay: PMID 17804254]
- il1b acts causally upstream of or within response to exogenous dsRNA [direct assay: PMID 19201835]
- il1b acts causally upstream of or within response to virus [direct assay: PMID 25746990]
- il1b acts causally upstream of or within immune response [direct assay: PMID 15752547]
- il1b acts causally upstream of or within macrophage chemotaxis [mutant phenotype: PMID 24203886]
- il1b acts causally upstream of or within fin regeneration [mutant phenotype: PMID 28229859]
- il1b acts causally upstream of or within response to arsenic-containing substance [direct assay: PMID 17400579]
- il1b acts causally upstream of or within response to molecule of bacterial origin [direct assay: PMID 19201835]